selenocysteine biosynthesis

Organism: Mycoplasma genitalium G37
Source: MgenCyc 16.0

Identifier: PWY0_901
Pathway class: Pathway
